A compound

Properties
* Formula: C6H8O5
* Exact mass: 160.0372
* Mol weight: 160.12

Reactions
* this compound + NAD+ <=> 2-Maleylacetate + NADH + H+ (R02988, EC 1.3.1.32)
* this compound + NADP+ <=> 2-Maleylacetate + NADPH + H+ (R02989, EC 1.3.1.32)
* Succinyl-CoA + this compound <=> Succinate + 3-Oxoadipyl-CoA (R02990, EC 2.8.3.6)
* 2-Oxo-2,3-dihydrofuran-5-acetate + H2O <=> this compound (R02991, EC 3.1.1.24)
* this compound + Acetyl-CoA <=> Acetoacetate + Succinyl-CoA (R13360, EC 2.3.1.318)

Pathways
* Benzoate degradation (map00362)
* Metabolic pathways (map01100)
* Microbial metabolism in diverse environments (map01120)
* Degradation of aromatic compounds (map01220)

Modules
* Catechol ortho-cleavage, catechol => this compound (M00568)

Classification
* Lipids > FA  Fatty acyls > FA01 Fatty Acids and Conjugates > FA0117 Dicarboxylic acids

Name of this compound: 3-Oxoadipate
KEGG compound C00846
Also called: 3-Oxoadipic acid; 3-Keto-adipate; 3-Oxohexanedioic acid

Cross-references
* CAS: 689-31-6
* PubChem: 4103
* ChEBI: 15775 37440
* LIPIDMAPS: LMFA01170096
* J-GLOBAL: J309.041H
